EC 4.6.1.24: ribonuclease T1 (BRENDA) (part 3 of 3)
Reaction: [RNA] containing guanosine + H2O = an [RNA fragment]-3'-guanosine-3'-phosphate + a 5'-hydroxy-ribonucleotide-3'-[RNA fragment]

Protein in Escherichia coli: studied in [Nishikawa 1986, Sakai 2007, Jourdan 2008, Chung 2010, Gerashchenko 2017]; gene rng [Song 2011]
Substrates and products in Escherichia coli: RNA + H2O -> Hydrolyzed RNA (product: 3'-phosphomononucleotides and 3'-phosphooligonucleotides ending in Gp) [Nishikawa 1986]; 5'-OHGGGACAGUAUUUG-3' + H2O -> ? [Jourdan 2008]; 5'-pGGGACAGUAUUUG-3' + H2O -> ? [Jourdan 2008]; endonucleolytic activity is assayed using derivates of BR13, 5'-GGGACAGUAUUUG-3', a model oligonucleotide substrate for studies of RNase E and RNase G [Jourdan 2008]
Activators (+) in Escherichia coli: nucleoside 5'-monophosphate [Jourdan 2008]
KM in Escherichia coli: 0.00012 mM for 5'-pGGGACAGUAUUUG-3' (wild-type) [Jourdan 2008]; 0.0081 mM for 5'-pGGGACAGUAUUUG-3' (R169K mutant) [Jourdan 2008]; 0.021 mM for 5'-OHGGGACAGUAUUUG-3' (wild-type) [Jourdan 2008]; 0.021 mM for 5'-OHGGGACAGUAUUUG-3' (R169K mutant) [Jourdan 2008]
kcat in Escherichia coli: 72 s-1 for 5'-OHGGGACAGUAUUUG-3' (wild-type) [Jourdan 2008]; 126 s-1 for 5'-pGGGACAGUAUUUG-3' (R169K mutant) [Jourdan 2008]; 180 s-1 for 5'-pGGGACAGUAUUUG-3' (wild-type) [Jourdan 2008]
Function in Escherichia coli: metabolism distinct roles of RNase E and RNase G in mRNA decay and tRNA processing, overview [Chung 2010]; neither the native nor N-terminal extended form of RNase G can restore the growth defect associated with either the rne-1 or rneD1018 alleles, encoding RNase E, even when expressed at very high protein levels. In contrast, two distinct spontaneously derived single amino acid substitutions within the predicted RNase H domain of RNase G, generating the rng-219 and rng-248 alleles, result in complementation of the growth defect associated with various RNase E mutants. Complementation of the growth defect associated with RNase E-deficient strains is dependent on the intracellular level of the Rng-219 and Rng-248 proteins [Chung 2010]; physiological function RNase G is involved in the maturation of the 5' terminus of 16S rRNA, the processing of a few tRNAs, and the initiation of decay of a limited number of mRNAs but is not required for cell viability and cannot substitute for RNase E under normal physiological conditions [Chung 2010]; malfunction (deletion of gene rng leads to accumulation of 23S rRNA precursors in Escherichia coli) [Song 2011]; physiological function (RNase G is involved in maturation of the 5' end of the 23S rRNA processing the 5' region by cleaving the 77 extra nucleotides at the 5' end) [Song 2011]; physiological function (ribonuclease T1 preserves ribosomal integrity while thoroughly converting polysomes to monosomes) [Gerashchenko 2017]
Variants in Escherichia coli: D303N (mutant with amino acid substitution in the binding pocket, inactive enzyme) [Jourdan 2008]; D346N (mutant with amino acid substitution in the binding pocket) [Jourdan 2008]; R169A (mutant with amino acid substitution in the binding pocket, inactive enzyme) [Jourdan 2008]; R169K (mutant with amino acid substitution in the binding pocket) [Jourdan 2008]; T170V (mutant with amino acid substitution in the binding pocket) [Jourdan 2008]; V128A (mutant with amino acid substitution in the binding pocket) [Jourdan 2008]; two distinct spontaneously derived single amino acid substitutions within the predicted RNase H domain of RNase G, generate the rng-219 and rng-248 alleles, which complement the rne mutant strains. Domain swaps between RNase E and RNase G generate proteins that do not complement RNase E deficiency [Chung 2010]
Subunits in Escherichia coli: dimer [Jourdan 2008]
pH optimum in Escherichia coli: 8.3 (cleavage assay) [Jourdan 2008]
Temperature optimum in Escherichia coli: 37 °C (cleavage assay) [Jourdan 2008]
Cloning in Escherichia coli: chemically synthesized gene, mutant Gln58Asp, expressed in Escherichia coli host [Nishikawa 1986]; for expression in Escherichia coli BL21DE3-Gold cells [Jourdan 2008]; gene rng, overexpression of wild-type rng and of mutant rngs in rne-1 or rneD1018 alleles mutant strains [Chung 2010]
Purification in Escherichia coli: using Ni-NTA spin columns [Jourdan 2008]
Application in Escherichia coli: biotechnology (the RNase G mutation could be applied in the breeding of producer strains of pyruvate and its derivatives such as valine) [Sakai 2007]
Names used in Escherichia coli: RNase G [Sakai 2007, Jourdan 2008, Chung 2010, Song 2011]; ribonuclease G [Jourdan 2008]; RNase T1 [Gerashchenko 2017]
Organism in Escherichia coli: gene rng [Chung 2010]

Protein in Pleurotus ostreatus: P81762 [Kobayashi 2014, Kobayashi 2015]; RNPo1 (B1Q4S7) [Kobayashi 2013]
Substrates and products in Pleurotus ostreatus: the enzyme is a guanylic acid-specific ribonuclease [Kobayashi 2014]; assay substrate is commercial yeast RNA, the enzyme is a guanylic acid-specific RNase [Kobayashi 2013]
Specific activity in Pleurotus ostreatus: 2350 µmol/min/mg (purified recombinant enzyme, pH 7.5, 37°C) [Kobayashi 2013]
Function in Pleurotus ostreatus: evolution (the enzyme belongs to the RNase T1 family, comparison of the amino acid sequences, overview) [Kobayashi 2014]; comparison of the electrostatic potential of the molecular surfaces of RNase Po1 and RNase T1 shows that RNase T1 is anionic whereas RNase Po1 is cationic, so RNase Po1 might bind to the plasma membrane electrostatically, determination of the three-dimensional X-ray structure of RNase Po1 and comparison to that of RNase T1. One of the additional disulfide bond is in the catalytic and binding site of RNase Po1, and makes RNase Po1 more stable than RNase T1. The base recognition site of RNase T1 consists of Tyr42, Asn43, Asn44, Glu46, Tyr45, and Asn98 and is located in the loop between beta3-4 strands (Asn43, Asn44, Tyr45, Glu46) and in the loop between beta6-7 strands (Asn98). In case of the base recognition site of RNase Po1, the amino acid residues Tyr38, Asn39, Asn40, Phe41, Glu42, and Asn94 correspond to those of RNase T1 [Kobayashi 2014]; physiological function (the enzyme is cytotoxic and inhibits the proliferation of human tumor cells, the enzyme is internalized into tumour cells) [Kobayashi 2014]; evolution (the enzyme belongs to the RNase T1 family) [Kobayashi 2013]; physiological function (the enzyme from Pleurotus ostreatus inhibits human tumor cell proliferation, e.g. of neuroblastoma cell lines IMR-32 and SK-N-SH and leukemia cell lines HL-60 and Jurkat. The enzyme causes a sub-G1-cell population formation in HL-60 cells, overview) [Kobayashi 2013]; evolution (the enzyme is a member of the RNase T1 family) [Kobayashi 2015]; physiological function (the enzyme inhibits human tumor cell line proliferation) [Kobayashi 2015]
Localisation in Pleurotus ostreatus: RNase Po1 might bind to the plasma membrane electrostatically [Kobayashi 2014]
Subunits in Pleurotus ostreatus: comparison of primary, secondary, and tertiary structures of RNase Po1 and RNase T1, overview [Kobayashi 2014]
pH optimum in Pleurotus ostreatus: 7.5 [Kobayashi 2014, Kobayashi 2013, Kobayashi 2015]
Temperature optimum in Pleurotus ostreatus: 37 °C (assay at) [Kobayashi 2014]; 70 °C [Kobayashi 2013]; 65-70 °C [Kobayashi 2015]
pI in Pleurotus ostreatus: 9 [Kobayashi 2015]
pH stability in Pleurotus ostreatus: 2-11 (purified recombinant enzyme, stable) [Kobayashi 2013]
Thermal stability in Pleurotus ostreatus: 90 °C (purified recombinant enzyme, 5 min, over 80% activity remaining) [Kobayashi 2013]
Crystal structure in Pleurotus ostreatus: purified recombinant enzyme, hanging drop vapor diffusion method, mixing of 500 nl of 10 mg/mL protein in 20 mM Tris-HCl, pH 7.5, with 500 nl of reservoir solution containing 4 M sodium formate, 0.1 M Bis-Tris propane, pH 7.0, 10% PEG 400, and 300 nl 2 M caesium chloride, 20°C, 3 days, X-ray diffraction structure determination and analysis at 1.85 A resolution, molecular replacement method [Kobayashi 2014]
Cloning in Pleurotus ostreatus: recombinant enzyme expression in Escherichia coli strain BL21(DE3) pLysS [Kobayashi 2014]; DNA and amino acid sequence determination and analysis, expression in Escherichia coli strain BL21(DE3)pLysS [Kobayashi 2013]
Purification in Pleurotus ostreatus: recombinant enzyme from Escherichia coli strain BL21(DE3)pLysS to homogeneity by ammonium sulfate fractionation, gel filtration, cation exchange and anion exchange chromatography, and again gel filtration, heparin affinity chromatography, and dialysis [Kobayashi 2014, Kobayashi 2013]
Names used in Pleurotus ostreatus: RNase Po1 [Kobayashi 2014, Kobayashi 2015]; RNase Pol [Kobayashi 2013]; RNase T1 [Kobayashi 2015]

Protein in Bacillus pumilus: studied in [Ulyanova 2011]
Natural substrates and products in Bacillus pumilus: binase catalyses the overall hydrolysis of single-stranded RNA preferentially at guanylyl residues, yielding new guanosine 3'-phosphate and 5'-OH ends, in a two-step process with cleavage of the RNA chain by transesterification of a 5'-phosphoester bond to form a guanosine 2',3'-cyclic phosphate terminus in the first step, followed by its hydrolysis to a 3'-phosphate product in the second independent step [Ulyanova 2011]
Function in Bacillus pumilus: metabolism (binase is involved in phosphate metabolism, low concentrations of extracellular inorganic phosphate induce the expression of phosphate regulon, Pho, genes, as well as the binase gene, binase expression is strongly dependent on a functional PhoP-PhoR two-component system) [Ulyanova 2011]; comparison with barnase from Bacillus amyloliquefaciens, overview. Mutation in resD leads to a significant decrease in binase production, whereas mutation in spo0A causes its hyperproduction. Expression of binase is possible only in Spo0A-OFF cells [Ulyanova 2011]; physiological function (binase can help the population to win the competition with other bacteria for ecological niches, acting as a toxin) [Ulyanova 2011]
Expression in Bacillus pumilus: up-regulated (low concentrations of extracellular inorganic phosphate induce the expression of the binase gene) [Ulyanova 2011]
Localisation in Bacillus pumilus: extracellular (the enzyme is secreted) [Ulyanova 2011]; 99% of binase is present outside of the cell and only below 1% is localized intracellularly [Ulyanova 2011]
Source tissue in Bacillus pumilus: binase is not produced by Bacillus pumilus when bacteria are grown on medium containing an inorganic source of nitrogen. Expression of binase is possible only in Spo0A-OFF cells [Ulyanova 2011]
Subunits in Bacillus pumilus: monomer (1 * 12213, sequence calculation) [Ulyanova 2011]
Molecular weight in Bacillus pumilus: 12213 Da (1 * 12213, sequence calculation) [Ulyanova 2011]
pH optimum in Bacillus pumilus: 8.5 [Ulyanova 2011]
Temperature optimum in Bacillus pumilus: 37 °C [Ulyanova 2011]
pI in Bacillus pumilus: 9.5 [Ulyanova 2011]
pH stability in Bacillus pumilus: 3-9 (stable) [Ulyanova 2011]
Cloning in Bacillus pumilus: genetic organization, production of binase by recombinant Bacillus subtilis strains bearing phoPR-null mutations is impossible [Ulyanova 2011]
Application in Bacillus pumilus: the enzyme is useful in medical research, overview [Ulyanova 2011]
Names used in Bacillus pumilus: Binase [Ulyanova 2011]; guanyl-preferring RNase [Ulyanova 2011]; the enzyme belongs to the superfamily of microbial N1/T1 RNases [Ulyanova 2011]

Protein in Hericium erinaceus: RNHe1 (B1Q4V2) [Kobayashi 2015, Kobayashi 2019]
Substrates and products in Hericium erinaceus: assay substrate is commercial yeast RNA, rates of release of GMP and cGMP show base specificity of enzyme mutant D19N/D22N/E25Q/D31N/D38N/E50Q/E57Q/E76Q/D77N/D79N/E92Q/D93N [Kobayashi 2015]
Inhibitors (-) in Hericium erinaceus: Zn2+ (1 mM, pH 7.0, 95% inhibition) [Kobayashi 2019]
Function in Hericium erinaceus: evolution (the enzyme is a member of the RNase T1 family) [Kobayashi 2015]; physiological function (the wild-type enzyme shows little inhibition of human tumor cell proliferation, but the mutant D19N/D22N/E25Q/D31N/D38N/E50Q/E57Q/E76Q/D77N/D79N/E92Q/D93N is inhibiting proliferation in human leukemia cell lines, HL-60 and Jurkat with IC50 values of 100 nM and 0.002 mM, respectively, mutant D31N/D38N/E92Q/D93N is inactive) [Kobayashi 2015]; physiological function (RNase He1 shows little inhibition of human tumor cell proliferation) [Kobayashi 2019]
Variants in Hericium erinaceus: D19N/D22N/E25Q/D31N/D38N/E50Q/E57Q/E76Q/D77N/D79N/E92Q/D93N (site-directed mutagenesis using three different PCR primers) [Kobayashi 2015]; D31N/D38N/E92Q/D93N (site-directed mutagenesis using two different PCR primers) [Kobayashi 2015]; generation of enzyme mutants by replacing 12 Asn/Gln residues with Asp/Glu residues in analogy to the amino acid sequence of RNase Po1 from Pleurotus ostreatus. One mutant shows modified higher optimal pH for enzyme activity compared to the wild-type enzyme and inhibits the proliferation of cells in a human leukemia cell line [Kobayashi 2015]
pH optimum in Hericium erinaceus: 4.5 (wild-type enzyme) [Kobayashi 2015]; 7 (recombinant mutant D31N/D38N/E92Q/D93N) [Kobayashi 2015]; 7.5 (recombinant mutant D19N/D22N/E25Q/D31N/D38N/E50Q/E57Q/E76Q/D77N/D79N/E92Q/D93N) [Kobayashi 2015]
Temperature optimum in Hericium erinaceus: 65-70 °C (wild-type enzyme and recombinant mutant D19N/D22N/E25Q/D31N/D38N/E50Q/E57Q/E76Q/D77N/D79N/E92Q/D93N) [Kobayashi 2015]
pI in Hericium erinaceus: 4.2 [Kobayashi 2015, Kobayashi 2019]
Crystal structure in Hericium erinaceus: three-dimensional X-ray crystal structure of RNase He1 in complex with Zn [Kobayashi 2019]
Cloning in Hericium erinaceus: DNA and amino acid sequence determination and analysis, sequence comparisons, expression of wild-type and mutant enzymes in Escherichia coli strain BL21(DE3) pLysS [Kobayashi 2015]; expression in Escherichia coli [Kobayashi 2019]
Purification in Hericium erinaceus: recombinant wild-type and mutant enzymes from Escherichia coli strain BL21(DE3) pLysS to homogeneity by ammonium sulfate fractionation, gel filtration, cation exchange and anion exchange chromatography, and again gel filtration, heparin affinity chromatography, and dialysis [Kobayashi 2015]
Names used in Hericium erinaceus: RNase He1 [Kobayashi 2015, Kobayashi 2019]; RNase T1 [Kobayashi 2015]

Protein in Neurospora crassa: similar enzyme [Kasai 1969, Lindberg 1984]; grn (P09646) [Allgaier 2010]
Substrates and products in Neurospora crassa: RNA + H2O -> Hydrolyzed RNA (product: 3'-phosphomononucleotides and 3'-phosphooligonucleotides ending in Gp) [Kasai 1969, Lindberg 1984]
Inhibitors (-) in Neurospora crassa: Ca2+ (Neurospora crassa RNase N4) [Lindberg 1984]; Cu2+ (Neurospora crassa RNase N4) [Lindberg 1984]; Hg2+ (Neurospora crassa RNase N4) [Lindberg 1984]; iodoacetate (Neurospora crassa RNase N4) [Lindberg 1984]; Mg2+ (Neurospora crassa RNase N4) [Lindberg 1984]; Zn2+ (Neurospora crassa RNase N4) [Lindberg 1984]
Localisation in Neurospora crassa: extracellular [Lindberg 1984]
Source tissue in Neurospora crassa: culture filtrate [Kasai 1969]; culture supernatant [Allgaier 2010]
Thermal stability in Neurospora crassa: 50 °C (30 min, Neurospora crassa RNase N4) [Lindberg 1984]; 60 °C (30 min, 60% loss of activity, Neurospora crassa RNase N4) [Lindberg 1984]; 70 °C (30 min, 90% loss of activity, Neurospora crassa RNase N4) [Lindberg 1984]
Crystal structure in Neurospora crassa: Neurospora crassa RNase N1 [Kasai 1969]
Cloning in Neurospora crassa: overexpression in Neurospora crassa, different promoters are tested, the most promising promoter for recombinant expression is the cfp promoter [Allgaier 2010]
Purification in Neurospora crassa: similar enzyme [Kasai 1969, Lindberg 1984]
Names used in Neurospora crassa: RNase N1 [Allgaier 2010]

Protein in Bacillus intermedius: studied in [Yakovlev 2007, Zasedateleva 2008]; P00649 [Ermakova 2007, Makarov 2008, Mitkevich 2010]
Substrates and products in Bacillus intermedius: in vivo binase affects the quantity of proapoptotic and antiapoptotic mRNAs, as expression of the p53 and hSK4 genes is increased and expression of the bcl-2 gene is reduced [Mitkevich 2010]
Inhibitors (-) in Bacillus intermedius: chitosan [Yakovlev 2007]; barstar (dimerization can compete with binase inhibition by barstar, the ratio of competitve reaction rates depends on pH and ionic strength of the solution) [Ermakova 2007]; barstar [Makarov 2008]
Ki in Bacillus intermedius: 0.0001 mM for chitosan (poly(I) substrate, measurement is performed in 10 mM Tris, pH 7.0, containing 0.14 M NaCl and 0.1 mM EDTA) [Yakovlev 2007]
Function in Bacillus intermedius: physiological function (binase is a regulator of RNA-dependent processes of cell proliferation and apoptosis. Binase affects the total amount of intracellular RNA and the expression of proapoptotic and antiapoptotic mRNAs) [Mitkevich 2010]
Expression in Bacillus intermedius: up-regulated (upregulation of the KCa channels and the apoptotic p53 genes, downregulation of the antiapoptotic bcl-2 gene under binase action) [Mitkevich 2010]
Subunits in Bacillus intermedius: dimer [Ermakova 2007]
Molecular weight in Bacillus intermedius: 12300 Da [Mitkevich 2010]
Cloning in Bacillus intermedius: expression in Escherichia coli BL21 carrying plasmid pGEMGX1/ent/Bi as a homogeneous protein [Mitkevich 2010]
Application in Bacillus intermedius: medicine (RNase inhibitors appear to be promising for therapy of cancer) [Yakovlev 2007]; drug development (bacterial RNases are promising tools for the development of anticancer drugs. Binase affects the total amount of intracellular RNA and the expression of proapoptotic and antiapoptotic mRNAs) [Mitkevich 2010]
Names used in Bacillus intermedius: Binase [Yakovlev 2007, Ermakova 2007, Makarov 2008, Zasedateleva 2008, Mitkevich 2010]; ribonuclease [Yakovlev 2007, Ermakova 2007]

Protein in Ustilago sphaerogena: similar enzyme [Kenney 1971, Hashimoto 1971]
Substrates and products in Ustilago sphaerogena: RNA + H2O -> Hydrolyzed RNA (product: 3'-phosphomononucleotides and 3'-phosphooligonucleotides ending in Gp) [Kenney 1971, Hashimoto 1971]; GpC + H2O -> guanosine 3'-phosphate + cytidine [Hashimoto 1971]; guanosine 2',3'-cyclic phosphate + H2O -> guanosine-3'-phosphate (Ustilago sphaerogena, RNase U1) [Hashimoto 1971]
Inhibitors (-) in Ustilago sphaerogena: iodoacetate (Ribunuclease U1) [Kenney 1971, Hashimoto 1971]
KM in Ustilago sphaerogena: 0.069 mM for GpC (RNase N1) [Hashimoto 1971]; 0.238 mM for GpC (RNase U1) [Hashimoto 1971]; 0.435 mM for GpC (RNase T1) [Hashimoto 1971]
Localisation in Ustilago sphaerogena: extracellular [Kenney 1971]
Source tissue in Ustilago sphaerogena: culture medium [Hashimoto 1971]
Molecular weight in Ustilago sphaerogena: 11000 Da (Ustilago sphaerogena, amino acid composition) [Kenney 1971]
pH optimum in Ustilago sphaerogena: 7 (RNase N1) [Hashimoto 1971]; 8 (RNase U1) [Hashimoto 1971]
Purification in Ustilago sphaerogena: similar enzyme [Kenney 1971, Hashimoto 1971]

Protein in Chalara sp.: similar enzyme [Fletcher 1972a, Fletcher 1972b]
Substrates and products in Chalara sp.: RNA + H2O -> Hydrolyzed RNA (product: 3'-phosphomononucleotides and 3'-phosphooligonucleotides ending in Gp) [Fletcher 1972a, Fletcher 1972b]
Metals and ions in Chalara sp.: Chalaropsis sp., no metal ion requirement [Fletcher 1972a]
Localisation in Chalara sp.: extracellular [Fletcher 1972a]
Post-translational modification in Chalara sp.: no glycoprotein (Chalaropsis sp.) [Fletcher 1972b]
Subunits in Chalara sp.: monomer (Chalaropsis sp.) [Fletcher 1972b]
Molecular weight in Chalara sp.: 12000 Da (Chalaropsis sp., low speed equilibrium ultracentrifugation) [Fletcher 1972a]; 11840 Da (Chalaropsis sp., amino acid composition) [Fletcher 1972b]
pH optimum in Chalara sp.: 6 (Chalaropsis sp.) [Fletcher 1972a]
pH range in Chalara sp.: 4.5-8 (4.5 and 8: Chalaropsis sp., similar enzyme) [Fletcher 1972a]
Purification in Chalara sp.: similar enzyme, partial [Fletcher 1972a]

Protein in Mycobacterium tuberculosis: studied in [Zeller 2007]
Metals and ions in Mycobacterium tuberculosis: Mg2+ [Zeller 2007]
Subunits in Mycobacterium tuberculosis: dimer [Zeller 2007]; tetramer [Zeller 2007]
Molecular weight in Mycobacterium tuberculosis: 71100 Da (apparent molecular mass of the monomer, determined by sedimentation equilibrium analysis) [Zeller 2007]; 325000 Da (tetramer, determined by gel-filtration) [Zeller 2007]
Storage in Mycobacterium tuberculosis: -80°C, HEPES buffer, pH 7.5, 0.1 mM EDTA, 1 mM DTT, 50 mM NaCl [Zeller 2007]
Cloning in Mycobacterium tuberculosis: a 1.8 kb DNA fragment, encoding the C-terminal portion of the MycRne polypeptide, residues 332-953, is cloned into p6HisF-11d for expression in Escherichia coli BL21-CodonPlusDE3-RIL cells [Zeller 2007]
Purification in Mycobacterium tuberculosis: usung a HisTrap HP column [Zeller 2007]
Names used in Mycobacterium tuberculosis: MycRne [Zeller 2007]; RNase E/G [Zeller 2007]

Protein in Synechocystis sp. PCC 6803: studied in [Horie 2007]
Molecular weight in Synechocystis sp. PCC 6803: 79000 Da (determined by SDS-PAGE, N-terminally His-tagged form) [Horie 2007]
pH optimum in Synechocystis sp. PCC 6803: 8 (RNA cleavage assay) [Horie 2007]
Temperature optimum in Synechocystis sp. PCC 6803: 30 °C (RNA cleavage assay) [Horie 2007]
Cloning in Synechocystis sp. PCC 6803: into the pQE30 vector for expression in Escherichia coli M15 cells [Horie 2007]
Purification in Synechocystis sp. PCC 6803: using Ni2+-nitrilotriacetic acid column chromatography [Horie 2007]
Names used in Synechocystis sp. PCC 6803: ribonuclease E/G [Horie 2007]; RNase E/G [Horie 2007]; Slr1129 [Horie 2007]

Protein in Bos taurus: studied in [Yakovlev 2007]
Inhibitors (-) in Bos taurus: chitosan [Yakovlev 2007]
Ki in Bos taurus: 0.00021 mM for chitosan (poly(I) * poly(C) substrate, measurement is performed in 10 mM Tris, pH 7.0, containing 0.14 M NaCl and 0.1 mM EDTA) [Yakovlev 2007]; 0.00022 mM for chitosan (poly(I) substrate, measurement is performed in 10 mM Tris, pH 7.0, containing 0.14 M NaCl and 0.1 mM EDTA) [Yakovlev 2007]
Source tissue in Bos taurus: pancreas [Yakovlev 2007]
Application in Bos taurus: medicine (RNase inhibitors appear to be promising for therapy of cancer) [Yakovlev 2007]
Names used in Bos taurus: ribonuclease A [Yakovlev 2007]; RNase A [Yakovlev 2007]

Protein in Penicillium brevicompactum: studied in [Yakovlev 2007]
Inhibitors (-) in Penicillium brevicompactum: chitosan [Yakovlev 2007]
Ki in Penicillium brevicompactum: 0.00008 mM for chitosan (poly(A) * poly(U) substrate, measurement is performed in 10 mM Tris, pH 7.0, containing 0.14 M NaCl and 0.1 mM EDTA) [Yakovlev 2007]; 0.00009 mM for chitosan (poly(I) substrate, measurement is performed in 10 mM Tris, pH 7.0, containing 0.14 M NaCl and 0.1 mM EDTA) [Yakovlev 2007]
Application in Penicillium brevicompactum: medicine (RNase inhibitors appear to be promising for therapy of cancer) [Yakovlev 2007]
Names used in Penicillium brevicompactum: ribonuclease Pb2 [Yakovlev 2007]; RNase Pb2 [Yakovlev 2007]

Protein in Nicotiana glutinosa: studied in [Kawano 2006]
Variants in Nicotiana glutinosa: C196T/C603T (double mutant to avoid restriction enzymatic scission) [Kawano 2006]
Crystal structure in Nicotiana glutinosa: the crystal structures of RNase NT in complex with either 5'-AMP, 5'-GMP, or 2'-UMP are determined at 1.8 A resolutions by molecular replacement [Kawano 2006]
Cloning in Nicotiana glutinosa: into the pGEM-T vector for transformation of Escherichia coli JM109 cells, into pPIC9K for expression in Pichia pastoris [Kawano 2006]
Names used in Nicotiana glutinosa: ribonuclease NT [Kawano 2006]; RNase NT [Kawano 2006]

Protein in Fungi: overview [Sevcik 1990]
Substrates and products in Fungi: RNA + H2O -> Hydrolyzed RNA (product: 3'-phosphomononucleotides and 3'-phosphooligonucleotides ending in Gp) [Sevcik 1990]
Crystal structure in Fungi: Streptomyces aureofaciens [Sevcik 1990]

Protein in Fusarium verticillioides: similar enzyme [Yoshida 1980]
Substrates and products in Fusarium verticillioides: RNA + H2O -> Hydrolyzed RNA (product: 3'-phosphomononucleotides and 3'-phosphooligonucleotides ending in Gp) [Yoshida 1980]
Molecular weight in Fusarium verticillioides: 11000 Da (Fusarium moniliforme, gel filtration) [Yoshida 1980]

Protein in Caenorhabditis elegans / Drosophila melanogaster / Mus musculus / Saccharomyces cerevisiae: studied in [Gerashchenko 2017]
Function in Caenorhabditis elegans / Drosophila melanogaster / Mus musculus / Saccharomyces cerevisiae: physiological function (ribonuclease T1 preserves ribosomal integrity while thoroughly converting polysomes to monosomes) [Gerashchenko 2017]
Names used in Caenorhabditis elegans / Drosophila melanogaster / Mus musculus / Saccharomyces cerevisiae: RNase T1 [Gerashchenko 2017]

Protein in Aspergillus oryzae ATCC 42149: rntA (P00651) [Herbert 2018, Chao 2015, Gerashchenko 2017]
Substrates and products in Aspergillus oryzae ATCC 42149: single-stranded RNA + H2O -> ? (the enzyme specifically hydrolyzes single-stranded RNA at G sites. RNase T1 does not recognize sites containing 8-oxo-7,8-dihydroguanosine) [Herbert 2018]

Protein in Bacillus intermedius 7P: P00649 [Makarov 2008]

Protein in Escherichia coli N3433: gene rng [Song 2011]

Protein in Caenorhabditis elegans N2 / Escherichia coli BL21alpha / Saccharomyces cerevisiae BY4741: studied in [Gerashchenko 2017]

References:
[Kasai 1969] Kasai, K.; Uchida, T.; Egami, F.; Yoshida, K.; Nomoto, M. Purification and crystallization of ribonuclease N1 from Neurospora crassa (1969), J. Biochem., 66, 389-396.
[Lindberg 1984] Lindberg, R.A.; Drucker, H. Characterization and comparison of a Neurospora crassa RNase purified from cultures undergoing each of three different states of derepression (1984), J. Bacteriol., 157, 375-379.
[Kenney 1971] Kenney, W.C.; Dekker, C.A. Ribonuclease U1. Physical and chemical characterization of the purified enzyme (1971), Biochemistry, 10, 4962-4970.
[Hashimoto 1971] Hashimoto, J.; Uchida, T.; Egami, F. Purification of ribonuclease U 1 and some properties of ribonucleases U 1 and N 1 (1971), J. Biochem., 70, 903-911.
[Fletcher 1972a] Fletcher, P.L.; Hash, J.H. Ribonuclease of Chalaropsis species. I. Isolation and physical properties (1972), Biochemistry, 11, 4274-4280.
[Fletcher 1972b] Fletcher, P.L.; Hash, J.H. Ribonuclease of Chalaropsis species. II. Chemical properties (1972), Biochemistry, 11, 4281-4285.
[Sevcik 1990] Sevcik, J.; Sanishvili, R.G.; Pavlovsky, A.G.; Polyakov, K.M. Comparison of active sites of some microbial ribonucleases: structural basis for guanylic specificity (1990), Trends Biochem. Sci., 15, 158-162.
[Yoshida 1980] Yoshida, H.; Fukuda, I.; Hashiguchi, M. Purification by affinity chromatography and physicochemical properties of the guanine-specific ribonuclease of Fusarium moniliforme (1980), J. Biochem., 88, 1813-1818.
[Nishikawa 1986] Nishikawa, S.; Morioka, H.; Fuchimura, K.; Tanaka, T.; Uesugi, S.; Ohtsuka, E.; Ikehara, M. Modification of Glu 58, an amino acid of the active center of ribonuclease T1, to Gln and Asp (1986), Biochem. Biophys. Res. Commun., 138, 789-794.
[Yakovlev 2007] Yakovlev, G.I.; Mitkevich, V.A.; Struminskaya, N.K.; Varlamov, V.P.; Makarov, A.A. Low molecular weight chitosan is an efficient inhibitor of ribonucleases (2007), Biochem. Biophys. Res. Commun., 357, 584-588.
[Kawano 2006] Kawano, S.; Kakuta, Y.; Nakashima, T.; Kimura, M. Crystal structures of the Nicotiana glutinosa ribonuclease NT in complex with nucleoside monophosphates (2006), J. Biochem., 140, 375-381.
[Sakai 2007] Sakai, T.; Nakamura, N.; Umitsuki, G.; Nagai, K.; Wachi, M. Increased production of pyruvic acid by Escherichia coli RNase G mutants in combination with cra mutations (2007), Appl. Microbiol. Biotechnol., 76, 183-192.
[Zeller 2007] Zeller, M.E.; Csanadi, A.; Miczak, A.; Rose, T.; Bizebard, T.; Kaberdin, V.R. Quaternary structure and biochemical properties of mycobacterial RNase E/G (2007), Biochem. J., 403, 207-215.
[Ermakova 2007] Ermakova, E. Brownian dynamics simulation of the competitive reactions: binase dimerization and the association of binase and barstar (2007), Biophys. Chem., 130, 26-31.
[Horie 2007] Horie, Y.; Ito, Y.; Ono, M.; Moriwaki, N.; Kato, H.; Hamakubo, Y.; Amano, T.; Wachi, M.; Shirai, M.; Asayama, M. Dark-induced mRNA instability involves RNase E/G-type endoribonuclease cleavage at the AU-box and SD sequences in cyanobacteria (2007), Mol. Genet. Genomics, 278, 331-346.
[Jourdan 2008] Jourdan, S.S.; McDowall, K.J. Sensing of 5 monophosphate by Escherichia coli RNase G can significantly enhance association with RNA and stimulate the decay of functional mRNA transcripts in vivo (2008), Mol. Microbiol., 67, 102-115.
[Makarov 2008] Makarov, A.A.; Kolchinsky, A.; Ilinskaya, O.N. Binase and other microbial RNases as potential anticancer agents (2008), Bioessays, 30, 781-790.
[Zasedateleva 2008] Zasedateleva, O.A.; Mikheikin, A.L.; Turygin, A.Y.; Prokopenko, D.V.; Chudinov, A.V.; Belobritskaya, E.E.; Chechetkin, V.R.; Zasedatelev, A.S. Gel-based oligonucleotide microarray approach to analyze protein-ssDNA binding specificity (2008), Nucleic Acids Res., 36, e61.
[Allgaier 2010] Allgaier, S.; Weiland, N.; Hamad, I.; Kempken, F. Expression of ribonuclease A and ribonuclease N1 in the filamentous fungus Neurospora crassa (2010), Appl. Microbiol. Biotechnol., 85, 1041-1049.
[Mitkevich 2010] Mitkevich, V.A.; Tchurikov, N.A.; Zelenikhin, P.V.; Petrushanko, I.Y.; Makarov, A.A.; Ilinskaya, O.N. Binase cleaves cellular noncoding RNAs and affects coding mRNAs (2010), FEBS J., 277, 186-196.
[Chung 2010] Chung, D.H.; Min, Z.; Wang, B.C.; Kushner, S.R. Single amino acid changes in the predicted RNase H domain of Escherichia coli RNase G lead to complementation of RNase E deletion mutants (2010), RNA, 16, 1371-1385.
[Ulyanova 2011] Ulyanova, V.; Vershinina, V.; Ilinskaya, O. Barnase and binase: twins with distinct fates (2011), FEBS J., 278, 3633-3643.
[Song 2011] Song, W.S.; Lee, M.; Lee, K. RNase G participates in processing of the 5'-end of 23S ribosomal RNA (2011), J. Microbiol., 49, 508-511.
[Kobayashi 2014] Kobayashi, H.; Katsutani, T.; Hara, Y.; Motoyoshi, N.; Itagaki, T.; Akita, F.; Higashiura, A.; Yamada, Y.; Inokuchi, N.; Suzuki, M. X-ray crystallographic structure of RNase Po1 that exhibits anti-tumor activity (2014), Biol. Pharm. Bull., 37, 968-978.
[Kobayashi 2013] Kobayashi, H.; Motoyoshi, N.; Itagaki, T.; Tabata, K.; Suzuki, T.; Inokuchi, N. The inhibition of human tumor cell proliferation by RNase Pol, a member of the RNase T1 family, from Pleurotus ostreatus (2013), Biosci. Biotechnol. Biochem., 77, 1486-1491.
[Kobayashi 2015] Kobayashi, H.; Motoyoshi, N.; Itagaki, T.; Suzuki, M.; Inokuchi, N. Effect of the replacement of aspartic acid/glutamic acid residues with asparagine/glutamine residues in RNase He1 from Hericium erinaceus on inhibition of human leukemia cell line proliferation (2015), Biosci. Biotechnol. Biochem., 79, 211-217.
[Herbert 2018] Herbert, C.; Dzowo, Y.K.; Urban, A.; Kiggins, C.N.; Resendiz, M.J.E. Reactivity and specificity of RNase T1, RNase A, and RNase H toward oligonucleotides of RNA containing 8-oxo-7,8-dihydroguanosine (2018), Biochemistry, 57, 2971-2983 .
[Chao 2015] Chao, W.; Shen, J.; Lu, J.; Wang, J.; Yang, H.; Wee, K.; Lin, L.; Kuo, Y.; Yang, C.; Weng, S.; Huang, H.; Chen, Y.; Chou, P. Probing water environment of trp59 in ribonuclease T1 insight of the structure-water network relationship (2015), J. Phys. Chem. B, 119, 2157-2167 .
[Gerashchenko 2017] Gerashchenko, M.V.; Gladyshev, V.N. Ribonuclease selection for ribosome profiling (2017), Nucleic Acids Res., 45, e6 .
[Kobayashi 2019] Kobayashi, H.; Sangawa, T.; Takebe, K.; Motoyoshi, N.; Itagaki, T.; Suzuki, M. X-ray crystallographic structure of Hericium erinaceus ribonuclease, RNase He1 in complex with zinc (2019), Biol. Pharm. Bull., 42, 2054-2061 .